Relations of Homo sapiens NOS2 in Comparative Toxicogenomics Database, through Pathway Commons
This database curates links between chemicals and genes. Its gene-to-gene pairs are inferred by rule, often only because both genes are linked to the same chemical, so the cited papers may not show a direct effect.

NOS2 catalyses a step that precedes the step catalysed by ABCC4 [PMID 21147091, 22155354, 27659809]; AGT [PMID 8975779, 9288130, 9706149, 9743513, 10188978, 10450786 and 60 more]; APP [PMID 21147091, 28721267]; CGA [PMID 21147091, 21251947, 25016925]; CYP4A11 [PMID 21147091, 23747687]; EGFR [PMID 16213893, 21147091]; F2 [PMID 21147091, 26385185]; IFNG [PMID 8975779, 9288130, 9706149, 9743513, 10188978, 10450786 and 61 more]; IL1B [PMID 11882577, 12681956, 15180920, 17605605, 21147091, 21878375 and 3 more]; IL4 [PMID 19767084, 21147091, 23688403]; INS [PMID 8975779, 9288130, 9706149, 9743513, 10188978, 10450786 and 61 more]; MPO [PMID 9288130, 9706149, 9743513, 10620138, 10909967, 11341651 and 13 more]; NOS3 [PMID 8975779, 9288130, 9706149, 9743513, 10188978, 10450786 and 60 more]; PLA2G4A [PMID 20850495, 21147091]; PTGS2 [PMID 18187276, 20850495, 21147091, 21913898]; TNF [PMID 8975779, 9288130, 9706149, 9743513, 10188978, 10450786 and 65 more].
NOS2 changes the state of ATF1 [PMID 12164941, 21147091]; ATF3 [PMID 21147091, 30409902]; BAX [PMID 21147091]; BID [PMID 8975779, 9288130, 9706149, 9743513, 10188978, 10450786 and 61 more]; CASP3 [PMID 8975779, 9288130, 9706149, 9743513, 10188978, 10222263 and 63 more]; CASP7 [PMID 8975779, 9288130, 9706149, 9743513, 10188978, 10222263 and 60 more]; CASP9 [PMID 21147091, 25094029]; CBR1 [PMID 23295225]; CCL2 [PMID 21147091, 21913898]; CCL3 [PMID 21147091, 21913898]; CCL4 [PMID 21147091, 21913898]; CCL5 [PMID 8975779, 9288130, 9706149, 9743513, 10188978, 10450786 and 60 more]; CREB1 [PMID 12164941, 21147091]; CXCL10 [PMID 8975779, 9288130, 9706149, 9743513, 10188978, 10450786 and 62 more]; CXCL8 [PMID 17709599, 18832182, 21147091, 21533553, 23526216]; CYCS [PMID 8975779, 9288130, 9706149, 9743513, 10188978, 10222263 and 62 more]; CYP19A1 [PMID 19001523, 20351196, 21147091, 30409902]; DDIT3 [PMID 17709599, 21147091]; EP300 [PMID 21147091, 30409902]; ESRRA [PMID 20351196, 21147091]; GUCY1A1 [PMID 7526779, 8782602, 8975779, 9173876, 9288130, 9706149 and 68 more]; GUCY1B1 [PMID 7526779, 8782602, 8975779, 9173876, 9288130, 9706149 and 68 more]; HIF1A [PMID 21147091, 30409902]; HPGD [PMID 21147091, 25526675]; HPRT1 [PMID 8975779, 9288130, 9706149, 9743513, 10188978, 10450786 and 61 more].
NOS2 changes the state of IDO1 [PMID 8975779, 9288130, 9706149, 9743513, 10188978, 10450786 and 60 more]; IFNG [PMID 8975779, 9288130, 9706149, 9743513, 10188978, 10450786 and 60 more]; IL10 [PMID 8975779, 9288130, 9706149, 9743513, 10188978, 10450786 and 60 more]; IL12A [PMID 7528775, 7594594, 8943050, 9038232, 9454765, 10198225 and 3 more]; IL12B [PMID 7528775, 7594594, 8943050, 9038232, 9454765, 10198225 and 3 more]; IL13 [PMID 15788148, 21147091]; IL4 [PMID 15788148, 21147091]; IL5 [PMID 8975779, 9288130, 9706149, 9743513, 10188978, 10450786 and 62 more]; IL6 [PMID 15379866, 20388727, 21147091, 21533553, 21803157]; MMP9 [PMID 19880272, 21147091]; MT1A [PMID 8975779, 9288130, 9706149, 9743513, 10188978, 10450786 and 60 more]; NR2F2 [PMID 19001523, 21147091]; NR5A1 [PMID 19001523, 21147091]; PARP1 [PMID 8975779, 9288130, 9706149, 9743513, 10188978, 10450786 and 64 more]; PRKN [PMID 23985028]; PTGDR [PMID 9579725, 21147091, 27636113]; PTGER1 [PMID 20335389, 21147091]; PTGER2 [PMID 21147091, 27636113, 30102254]; PTGER3 [PMID 17242161, 21147091, 30102254]; PTGS2 [PMID 12164941, 21147091]; PTK2 [PMID 8975779, 9288130, 9388267, 9441900, 9706149, 9743513 and 76 more]; RELA [PMID 21464294]; SIRT1 [PMID 21147091, 30409902]; STAR [PMID 19001523, 21147091]; TK1 [PMID 8975779, 9288130, 9706149, 9743513, 10188978, 10450786 and 61 more].
NOS2 changes the state of TNF [PMID 8975779, 9288130, 9706149, 9743513, 10188978, 10450786 and 66 more]; TP53 [PMID 18446786, 21147091, 23985028]; VEGFA [PMID 18832182, 21147091]; WT1 [PMID 19001523, 21147091].
NOS2 controls consumption of ethanol [PMID 9288130, 9706149, 9743513, 10620138, 10909967, 11341651 and 12 more].
NOS2 controls production of S-nitrosoglutathione; nitric oxide [PMID 7526779, 7692964, 8782602, 8910438, 8975779, 9173876 and 89 more]; nitrites [PMID 23174672]; peroxynitrous acid [PMID 15694688]; prostaglandin E2 [PMID 21147091].
NOS2 has its expression controlled by ADRM1 [PMID 20959455]; AGT; AHR; ARHGEF17 [PMID 23195829]; CBR1 [PMID 25818598]; ESR1 [PMID 11583108]; ESR2 [PMID 11583108]; GPR4 [PMID 32370492]; HMOX1 [PMID 21954917, 30769049]; IFNG [PMID 9354585, 11020457, 11054110, 11161985, 12620498, 12694877 and 15 more]; IGF1 [PMID 30726812]; IL1B [PMID 9698594, 17605605, 20217200]; INS [PMID 26364587]; KHSRP [PMID 25352548]; MAPK14 [PMID 9647257, 19549798]; MPO; NOG [PMID 27188386]; NQO1 [PMID 21034357]; PARK7 [PMID 29649621]; PPARG [PMID 32917723]; PRKG1 [PMID 23195829]; SOD1 [PMID 22425406]; SRF; TNF [PMID 19549798]; TP53 [PMID 19846903].
NOS2 has its expression controlled by TP63 [PMID 20959455].
NOS2 has its state changed by ALDH1A1 [PMID 17306764, 27793605]; ALDH1A2 [PMID 10862743, 12547725, 16166285, 16368932, 16818722, 16982809 and 4 more]; ALDH1A3 [PMID 16207763, 16836633, 17306764, 17473173, 17526768, 18831967 and 1 more]; BCHE [PMID 26088127, 30080993]; CYP26A1 [PMID 17306764, 18059332]; CYP26B1 [PMID 17306764, 29379198]; CYP2A6 [PMID 10616189, 26088127]; HCAR2 [PMID 16386710, 17306764]; HCAR3 [PMID 16386710, 17306764]; HMOX1 [PMID 17306764, 21660147]; KHSRP [PMID 25352548]; PPARG [PMID 17306764]; PRKAA1 [PMID 21145922]; PRKAA2 [PMID 21145922]; PTGDS [PMID 16386710, 17306764]; PTGS1 [PMID 16386710, 17306764]; RDH10 [PMID 16982809, 17306764]; SDR16C5 [PMID 17306764, 27793605]; SLC16A1 [PMID 17976262, 19239227, 26088127]; SLC31A1 [PMID 20959455, 25594011]; STK11 [PMID 21145922]; TP63 [PMID 20959455].
NOS2 is affected by (+)-catechin [PMID 26187476]; (+)-epicatechin-3-O-gallate [PMID 26187476]; (-)-epigallocatechin 3-gallate [PMID 26187476]; (E)-roxithromycin [PMID 17524151]; (R,R,R)-alpha-tocopherol [PMID 17936189]; 15-deoxy-delta(12,14)-prostaglandin J2 [PMID 11457450]; 17alpha-ethynylestradiol [PMID 19631796]; 17beta-estradiol [PMID 11583108, 17873880]; 2,3,7,8-tetrachlorodibenzodioxine [PMID 11007951, 23969120, 28213091, 33387578]; 2,6-dichloroindophenol [PMID 21034357]; 2-(2-amino-3-methoxyphenyl)chromen-4-one [PMID 14581482, 25766886]; 2-amino-2-deoxy-D-galactopyranose [PMID 15565661, 17936189]; 2-deoxy-D-glucose [PMID 21145922]; 2-naphthylamine [PMID 18247414]; 25-hydroxycholesterol [PMID 12085989]; 3,3',4,4',5-pentachlorobiphenyl [PMID 21703328]; 4,4'-sulfonyldiphenol [PMID 31601247]; 4-amino-1,8-naphthalimide [PMID 25972196]; 4-hydroxynon-2-enal [PMID 12419474]; 5-fluorouracil [PMID 12150722, 30125396]; 7,8-diacetoxy-4-methylcoumarin [PMID 24103856]; 7-ketocholesterol [PMID 12085989]; 8-(4-chlorophenylthio)-cGMP [PMID 23195829]; 8-bromo-3',5'-cyclic GMP [PMID 23195829]; 9,10-phenanthroquinone [PMID 34391839].
NOS2 is affected by ATP [PMID 36847822]; Aflatoxin B2 alpha [PMID 30157460]; Ammothamnine [PMID 34459104]; Arsenic [PMID 25110733, 25304211]; Arsenic Trioxide [PMID 20458559, 25972196, 28054265, 28454103, 28728119, 29569195 and 2 more]; CGP 52608 [PMID 28238834]; Carbon [PMID 26372312]; Chitosamine [PMID 17109745, 17605605, 18077487]; Copper [PMID 16962711, 16987042, 22078195, 32302855]; Cyclopamine [PMID 30578886]; D-penicillamine [PMID 22843330]; Diallyl sulfide [PMID 21695758]; Flavonoids analog [PMID 28811126]; Fraxinellone [PMID 25448682]; Glucosamine [PMID 17109745, 17605605, 18077487]; Glucose [PMID 16949779, 19587355, 22363694, 22425406, 23770986, 30076216 and 2 more]; Gold [PMID 24022940]; HEME [PMID 11076874]; Honokiol [PMID 21147091]; KU-55933 [PMID 25352548]; L-ascorbic acid [PMID 17218764, 20179380]; L-methionine [PMID 25712622, 28133511]; L-proline betaine [PMID 32417162]; LY294002 [PMID 25712622, 27431321, 30726812]; Manganese [PMID 25634431].
NOS2 is affected by N(alpha)-methyl-L-tryptophan [PMID 31054353]; N-acetyl-L-cysteine [PMID 9826428, 18830972, 21741372]; N-methyl-4-phenylpyridinium [PMID 15686497, 19794909, 22919443, 26254549, 26364587, 31299241]; Nicotine [PMID 16254210, 16927020, 18247414, 19673871, 21237301]; O-methyleugenol [PMID 32234424]; Osajin [PMID 20706672]; Protolichesterinic acid [PMID 22063921]; Ranitidine bismuth citrate [PMID 11076874]; Resveratrol [PMID 10370867, 12060119, 14623172, 14982945, 14990356, 16973825 and 16 more]; Rosavin [PMID 20706672]; Rosiglitazone [PMID 17394460, 18155663, 34699766]; S-(1,2-dichlorovinyl)-L-cysteine [PMID 35811015]; S-butyl-DL-homocysteine (S,R)-sulfoximine [PMID 9826428, 23939143]; S-nitroso-N-acetyl-D-penicillamine [PMID 11076874]; SB 203580 [PMID 20004183, 25352548, 25766886]; Sanggenon C [PMID 28849234]; Silver [PMID 24022940, 27593553]; Soyasaponin II [PMID 17582751]; U0126 [PMID 14581482, 20004183, 27431321]; Vanadium [PMID 28424066]; Vicanicin [PMID 22063921]; Y-27632 [PMID 12799187]; [6]-Shogaol [PMID 23899529]; acetaldehyde [PMID 18845238]; acetylsalicylic acid [PMID 17218764].
NOS2 is affected by actinomycin D [PMID 28138957]; adenine [PMID 25766886]; aflatoxin B1 [PMID 30157460, 32234424]; aldehyde [PMID 25014914]; all-trans-retinoic acid [PMID 17306764, 23724009]; allantoin [PMID 32382552]; alpha phellandrene [PMID 25075043]; alpha-Zearalanol [PMID 16757814]; alvespimycin [PMID 37586545]; amentoflavone [PMID 12144868]; aminoguanidine [PMID 12473873, 19107871, 19266598]; ammonia [PMID 20217200, 30968116]; ammonium compound [PMID 26372312]; anthra[1,9-cd]pyrazol-6(2H)-one [PMID 18507870, 20004183]; anti-inflammatory agent [PMID 32370492]; apilimod [PMID 21348542]; aripiprazole [PMID 31476115]; arsenite(3-) [PMID 18296743, 28688901, 29572906, 32302855]; asbestos [PMID 25466987]; aspalathin [PMID 25655391]; astilbin [PMID 29471006]; atrazine [PMID 27431321]; beclomethasone [PMID 12668791]; benzo[a]pyrene [PMID 18247414, 20624995, 22316170, 22369883, 24685774, 26086121 and 7 more]; benzoic acid [PMID 26088127].
NOS2 is affected by beryllium sulfate [PMID 33197057]; beta-D-glucosamine 6-sulfate [PMID 21877189]; bis(2-chloroethyl) sulfide [PMID 11305779, 17524151, 17964119, 19397961, 20659490, 33002157 and 1 more]; bis(2-ethylhexyl) phthalate [PMID 31163220]; bisphenol A [PMID 12233820, 23606268, 25181051, 26063408, 26595511, 27145005 and 13 more]; bromoacetate [PMID 19753638]; bufalin [PMID 23949904]; butanal [PMID 26079696]; cadmium atom [PMID 21694771, 25808797, 32917723, 33502412, 33592257, 34416349]; cadmium dichloride [PMID 11076874]; cadmium sulfide [PMID 27866839]; calciol [PMID 28576736]; capsaicin [PMID 11576744, 19846903, 20712533]; cerium trichloride [PMID 28954213]; chlorpyrifos [PMID 28887667, 29407956, 29709151, 32526215, 33166511, 33908150]; choline [PMID 25712622, 28133511]; chondroitin sulfate [PMID 17605605]; chromium(6+) [PMID 25448439]; chrysin [PMID 11343698, 34774662]; cisplatin [PMID 18956176, 19535489, 20510337, 20942565, 20959455, 25184746 and 7 more]; clofibrate [PMID 12244038, 17492134]; clothianidin [PMID 31626844]; cobalt dichloride [PMID 17169330, 18331222, 22472292, 25281833]; coniferyl aldehyde [PMID 27378624]; copper(II) sulfate [PMID 19549813].
NOS2 is affected by cordycepin [PMID 24346509]; corilagin [PMID 35084093]; coumarin [PMID 32578917]; crocidolite asbestos [PMID 8579364, 9586808, 9698594, 9826428, 11461780, 12051993 and 1 more]; curcumin [PMID 17640567, 19526292, 27375190]; cycloheximide [PMID 10760090, 11007951, 28138957]; cyclosporin A [PMID 10760090, 12144947, 19391111]; cyfluthrin [PMID 31330490]; cytochalasin D [PMID 12799187]; deguelin [PMID 25322282]; deoxynivalenol [PMID 25701311, 25766886]; dexamethasone [PMID 7524498, 8666049, 9301432, 10210152, 12206003, 29222744]; diallyl disulfide [PMID 21695758]; diallyl trisulfide [PMID 21695758]; diclofenac [PMID 29027214, 35537566]; dieckol [PMID 19330880]; diethyldithiocarbamic acid [PMID 28242320]; dihydroxyacetone [PMID 32506039]; dimethyl sulfoxide [PMID 21878375]; dorsomorphin [PMID 27188386]; doxorubicin [PMID 10871338, 12490132, 15695394, 17223128, 17582587, 18463201 and 14 more]; drospirenone [PMID 19631796]; ellagic acid [PMID 35179410]; emamectin benzoate [PMID 36269090]; entinostat [PMID 20421217].
NOS2 is affected by ethanol [PMID 18037914, 18845238, 19063909, 19615717, 20016022, 22257724 and 5 more]; etoposide [PMID 26259609]; ferric ammonium citrate [PMID 9826428]; flufenamic acid [PMID 10866999]; fluvastatin [PMID 24964743]; fluvoxamine [PMID 27803785]; fulvestrant [PMID 28138957, 31601247]; gadodiamide [PMID 20959327]; gallocatechin [PMID 26187476]; geldanamycin [PMID 37586545]; gemfibrozil [PMID 12244038]; genistein [PMID 20706672, 20816778]; glutathione [PMID 17640567]; hexachlorobenzene [PMID 32526215]; hexachlorocyclohexane [PMID 23777605]; hexadecanoic acid [PMID 18155663, 18323514, 25108154, 30259999, 32905826]; histamine [PMID 21145922]; homocysteine [PMID 16757814, 17492134]; hydrogen peroxide [PMID 18255322, 20361964, 21179406]; hydroxychloroquine [PMID 16393772]; icariside II [PMID 19289254]; indometacin [PMID 7529313, 10210152, 10574470, 16944022, 17202747, 18306037 and 4 more]; irinotecan [PMID 34699766]; isoprenaline [PMID 24286936]; isovitexin 8-C-beta-glucoside [PMID 32382552].
NOS2 is affected by jaspamide [PMID 11502570, 12799187]; kaempferol [PMID 17184768, 18394220]; lactacystin [PMID 25766886]; latrunculin B [PMID 11502570, 12799187]; lead(II) chloride [PMID 23503628, 23916686, 25410796]; leflunomide [PMID 16393772]; linsidomine [PMID 23174672]; linuron [PMID 30661753]; lipopolysaccharide [PMID 7529313, 7540993, 8528547, 8700141, 8780045, 9354585 and 383 more]; lithium chloride [PMID 19679347]; lornoxicam [PMID 10450786]; luteolin [PMID 25448439, 34699766]; manganese(II) chloride [PMID 16168523, 18836210, 21512103, 22033861, 25219578, 28539244 and 2 more]; melatonin [PMID 31330490]; melittin [PMID 15529353, 17067557, 17570326, 21456063]; menadione [PMID 20044591]; mercury dibromide [PMID 26272509, 27188386]; methotrexate [PMID 16393772, 17400583, 21678067, 29027214, 36249937]; methylmercury chloride [PMID 28001369]; mevalonic acid [PMID 24964743]; mifepristone [PMID 18710710]; monascin [PMID 22381257]; naltrexone [PMID 15694688]; nickel dichloride [PMID 18830972]; nifedipine [PMID 11245857].
NOS2 is affected by nitrates [PMID 26372312]; nitric oxide [PMID 18796497]; nitroglycerin [PMID 12206003]; nitroprusside [PMID 11076874, 17067557, 25829766]; o-anisidine [PMID 28089782]; oxidopamine [PMID 17855475, 21397656]; ozone [PMID 31476115]; p-chloromercuribenzoic acid [PMID 26272509, 27188386]; palytoxin [PMID 23142474]; paraquat [PMID 17215068, 19526292, 20004239, 20388547, 20883675, 23159886 and 9 more]; patchouli alcohol [PMID 23348408]; pentanal [PMID 26079696]; peptide [PMID 20004183]; perfluorohexanesulfonic acid [PMID 23567314]; perfluorooctane-1-sulfonic acid [PMID 32790152]; perfluorooctanoic acid [PMID 32790152, 36336871]; phorbol 13-acetate 12-myristate [PMID 15016631, 18683823, 19539808, 20004183, 20026373, 20043298 and 8 more]; pioglitazone [PMID 17492134]; polyphenol [PMID 12481898]; prilocaine [PMID 37561044]; progesterone [PMID 18710710]; propanal [PMID 26079696]; propazine [PMID 27431321]; pterostilbene [PMID 19549798]; puerarin [PMID 20706672].
NOS2 is affected by pyrrolidine dithiocarbamate [PMID 7539260, 8662662, 8903404, 11530235, 18039960, 25766886 and 1 more]; quercetin [PMID 12144868, 17135264, 17184768, 18394220, 18551111, 19207477 and 6 more]; raloxifene hydrochloride [PMID 20888885, 28138957]; rifampicin [PMID 24552687]; rotenone; saponin [PMID 21889336]; selenomethionine [PMID 20121705]; senecionine [PMID 35357534]; simazine [PMID 22984576, 27431321]; simvastatin [PMID 18463201, 18540024, 19729986]; sodium arsenite [PMID 27774770, 29301061, 37120063]; sodium aurothiomalate [PMID 16393772]; spermine [PMID 20121705]; tacrolimus hydrate [PMID 12144947]; tamoxifen [PMID 9742967, 20225760, 20559769]; tephrosin [PMID 18841906]; terbutylazine [PMID 27431321]; testosterone [PMID 21843929]; toluene 2,4-diisocyanate [PMID 12974195]; trichloroethene [PMID 17719164, 19332086, 33387578, 33930529]; trichostatin A [PMID 24935251, 26272509]; troglitazone [PMID 11457450, 19631733]; ubiquinone-0 [PMID 36847822]; usnic acid [PMID 22777745]; valproic acid [PMID 23179753, 24383497, 26272509, 27188386, 28001369].
NOS2 is affected by vorinostat [PMID 20421217]; wortmannin [PMID 25352548]; zinc molecular entity [PMID 24035972]; zinc pyrithione [PMID 21424779]; zoledronic acid [PMID 24714768].
NOS2 is in a complex with ADRM1; KHSRP; RARA; RORA; RXRA; STAT3; UCHL5.